MNXR133403: riboflavin synthase

Reaction: 6,7-dimethyl-8-(1-D-ribityl)lumazine (MNXM1364402) + phosphate (MNXM9) = 5-amino-6-(D-ribitylamino)uracil (MNXM1371813) + (3S)-3,4-Dihydroxy-2-butanone 4-phosphate (MNXM165292)
Not balanced or not checked.
EC numbers: 2.5.1.9 (riboflavin synthase)

The same reaction in each source database:
- SABIO-RK 7642: 4-(1-D-Ribitylamino)-5-amino-2,6-dihydroxypyrimidine + (3S)-3,4-Dihydroxy-2-butanone 4-phosphate = Phosphate + 6,7-Dimethyl-8-(1-D-ribityl)lumazine
